isomultiflorenol synthase
KEGG ortholog K15820
Symbol: IMS1
EC: 5.4.99.36

Reactions catalysed:
  (S)-2,3-Epoxysqualene <=> Isomultiflorenol (R09711)

Pathways:
  Sesquiterpenoid and triterpenoid biosynthesis (map00909)

Functional classification:
  Enzymes > 5. Isomerases > 5.4  Intramolecular transferases > 5.4.99  Transferring other groups > 5.4.99.36  isomultiflorenol synthase

References:
  Hayashi H et al. Molecular cloning and characterization of isomultiflorenol synthase, a new triterpene synthase from Luffa cylindrica, involved in biosynthesis of bryonolic acid. Eur J Biochem 268:6311-7 (2001) doi:10.1046/j.0014-2956.2001.02588.x
